olmesartan
Homo sapiens, Comparative Toxicogenomics Database, MeSH C437965

Olmesartan results in decreased activity of protein:
- CYP3A4, SLCO1B1, SLCO1B3 (PMID 39023798)
- ABCB11 (PMID 24014644)
- AGTR1 (PMID 17208988)

Olmesartan results in decreased expression of protein:
- CRP, IL6 (PMID 18360012)

Olmesartan results in decreased oxidation of protein:
- ALB (PMID 17587751)

Interactions in context:
- olmesartan inhibits the reaction [ABCB11 protein results in increased transport of Taurocholic Acid] (PMID 24014644)
- ABCC2 protein affects the transport of olmesartan (PMID 19505989)
- [olmesartan co-treated with PD 123319] inhibits the reaction [AGT protein modified form results in increased abundance of Fatty Acids, Nonesterified] (PMID 16003179)
- [olmesartan co-treated with PD 123319] inhibits the reaction [AGT protein modified form results in increased secretion of and results in increased abundance of Triglycerides] (PMID 16003179)

Effects on cell and tissue processes:
- olmesartan results in increased collagen fibril organization, in Intestines (PMID 22728033)
- olmesartan results in increased inflammatory response, in Intestines (PMID 22728033)
- [olmesartan co-treated with PD 123319] inhibits the reaction [AGT protein modified form results in increased lipid biosynthetic process], in Liver (PMID 16003179)
- olmesartan results in increased lymphocyte migration, in Intestine, Small (PMID 23573432)
- olmesartan results in increased lymphocyte migration, in Duodenum (PMID 25350242, 32864026)
- olmesartan results in increased lymphocyte migration, in Stomach (PMID 34334714)
- olmesartan results in increased lymphocyte migration, in Colon (PMID 34334714)
- Hydrochlorothiazide promotes the reaction [olmesartan results in decreased regulation of blood pressure], in Blood Vessels (PMID 16208152, 17142202)
- olmesartan inhibits the reaction [AGT protein modified form results in increased regulation of blood pressure], in Blood Vessels (PMID 16003179)
- olmesartan results in decreased regulation of blood pressure, in Blood Vessels (PMID 16208152, 17142202, 17587751)
- olmesartan results in decreased response to oxidative stress, in Blood (PMID 17587751)
